NR1H2 (Homo sapiens): relations recorded in Comparative Toxicogenomics Database
Pathway Commons computed the links between genes from records about chemicals. Many just mean that two genes share a chemical or a treatment in the cited papers.

NR1H2 controls expression of CETP [PMID 10683381, 12798933, 16024916, 20494359, 25914138, 26984517]; NR1H3; POU5F1.
NR1H2 has its expression controlled by NR1H3 [PMID 31932555]; TNF.
NR1H2 has its state changed by FLG [PMID 24380925, 27551952].
NR1H2 is affected by (+)-pinoresinol [PMID 31610126]; 17beta-estradiol [PMID 15223131, 16029874]; 17beta-hydroxy-17-methylestra-4,9,11-trien-3-one [PMID 17152098]; 2,3,7,8-tetrachlorodibenzodioxine [PMID 19684285]; 2,6-di-tert-butyl-4-methylphenol [PMID 17070507]; 22-Hydroxycholesterol [PMID 16888799]; 8-Br-cAMP [PMID 22079614]; 9-cis-retinoic acid [PMID 16888799]; Arsenic [PMID 21291286]; Arsenic Trioxide [PMID 21851829, 27622732]; GW 3965 [PMID 31932555]; GW 501516 [PMID 19201410]; Lactic Acid [PMID 30851411]; N(alpha)-methyl-L-tryptophan [PMID 31054353]; Nicotine [PMID 30036686]; Octicizer [PMID 31724879]; U0126 [PMID 19883121]; acrylamide [PMID 32763439]; aflatoxin B1 [PMID 30157460]; all-trans-retinoic acid [PMID 33167477]; benzo[a]pyrene [PMID 27901495]; bezafibrate [PMID 19201410]; bisphenol A [PMID 15223131]; bosentan [PMID 29761207]; chenodeoxycholic acid [PMID 33819548].
NR1H2 is affected by cholesterol [PMID 21543282]; cyclosporin A [PMID 33819548]; deoxycholic acid [PMID 33819548]; etoposide [PMID 25914138]; ezetimibe [PMID 16177187]; fenofibrate [PMID 19201410]; gemfibrozil [PMID 19201410]; glycochenodeoxycholic acid [PMID 33819548]; glycocholic acid [PMID 33819548]; glycodeoxycholic acid [PMID 33819548]; ketoconazole [PMID 16819505]; lansoprazole [PMID 20060385]; loliolide [PMID 31610126]; mono(2-ethylhexyl) phthalate [PMID 27551952]; nefazodone [PMID 33819548]; ozone [PMID 35430440]; pesticide [PMID 20143881]; phorbol 13-acetate 12-myristate [PMID 31011801]; pioglitazone [PMID 19201410]; temozolomide [PMID 31758290]; teniposide [PMID 25914138]; trichostatin A [PMID 28542535]; triphenyl phosphate [PMID 31724879]; valproic acid [PMID 29154799]; vecuronium bromide [PMID 30036686].
NR1H2 is in a complex with NCOA1; NR1H3; SREBF1.